Reaction catalysed:
- a (3R)-3-[(carboxymethyl)amino]fatty acid + holo-[ACP] + H(+) = a (2E)-enoyl-[ACP] + glycine + H2O
Rhea reactions: a (3R)-3-[(carboxymethyl)amino]fatty acid + holo-[ACP] + H(+) = a (2E)-enoyl-[ACP] + glycine + H2O (RHEA:74923); (3R)-3-[(carboxymethyl)amino]butanoate + holo-[ACP] + H(+) = (2E)-butenoyl-[ACP] + glycine + H2O (RHEA:74927)

Swiss-Prot proteins (5 in 5 organisms):
- Mycobacterium bovis (strain ATCC BAA-935 / AF2122/97): fcoT (P64686)
- Mycobacterium marinum (strain ATCC BAA-535 / M): mmaD (B2HKM2)
- Mycobacterium tuberculosis (strain ATCC 25618 / H37Rv): fcoT (P9WM67)
- Mycobacterium tuberculosis (strain CDC 1551 / Oshkosh): fcoT (P9WM66)
- Streptomyces coeruleorubidus: scoD (P0DX13)

This is EC 4.3.2.11, (3R)-3-[(carboxylmethyl)amino]fatty acid synthase.
Class: Lyases (EC 4.-.-.-) > Carbon-nitrogen lyases (EC 4.3.-.-) > Lyases acting on amides, amidines, etc (EC 4.3.2.-)
Comments:
- The enzyme, found in some actinobacterial species, participates in the biosynthesis of isonitrile-containing lipopeptides.
- It catalyzes the formation of (3R)-3-[(carboxylmethyl)amino]fatty acid by the addition of glycine and the release of the product from the acyl-carrier protein.
